ATIC
Type: protein
Organism: Homo sapiens
Identifier: P31939
Protein name: Bifunctional purine biosynthesis protein ATIC

Targets:
1. ATIC up-regulates the quantity of (6S)-5,6,7,8-tetrahydrofolate(2-) (small molecule) by chemical modification. PMID 33179964
2. ATIC up-regulates the quantity of 5-formamido-1-(5-phospho-D-ribosyl)imidazole-4-carboxamide(2-) (small molecule) by chemical modification. PMID 33179964
3. ATIC up-regulates the quantity of IMP (small molecule) by chemical modification. PMID 33179964
4. ATIC down-regulates the quantity of 10-formyltetrahydrofolate(2-) (small molecule) by chemical modification. PMID 33179964